cyclooctatin biosynthesis

Source: MetaCyc pathway diagram

Identifier: PWY-7482

Processes:
1. H2O + GGPP => diphosphate + cyclooctat-9-en-7-ol
   catalysed by: cyclooctat-9-en-7-ol synthase
2. O2 + A(H2) + cyclooctat-9-en-7-ol => cyclooctat-9-en-5,7-diol + H2O + A
   catalysed by: octat-9-en-7-ol 5-monooxygenase
3. O2 + cyclooctat-9-en-5,7-diol + A(H2) => A + H2O + cyclooctatin
   catalysed by: cyclooctatin synthase
